Candidate Homo sapiens genes, from OCR of the figure and alias matching: CAT

Caption: Proposal biosynthetic pathway for fusahexin (1). A The NRPS4 gene cluster in F. graminearum PH-1; B The biosynthetic logic of 1
Paper: Non-ribosomal peptide synthetase (NRPS)-encoding products and their biosynthetic logics in Fusarium. Ziwei Huang, et al. Microb Cell Fact. 2024;23(NA). PMC10967133, F1
Pathway figure: Proposal biosynthetic pathway for fusahexin (1)
